Reaction: ATP:streptomycin 6-phosphotransferase
KEGG reaction R02225

## Equation
ATP + Streptomycin <=> ADP + Streptomycin 6-phosphate

## Compounds
- ATP (C00002, C10H16N5O13P3)
- ADP (C00008, C10H15N5O10P2)
- Streptomycin (C00413, C21H39N7O12)
- Streptomycin 6-phosphate (C01138, C21H40N7O15P)

## Substrate-product pairs
- ATP / ADP (RC00002)
- Streptomycin / Streptomycin 6-phosphate (RC00078)

## Pathways
- Streptomycin biosynthesis (map00521)
- Metabolic pathways (map01100)
- Biosynthesis of secondary metabolites (map01110)

## Enzymes
- streptomycin 6-kinase (EC 2.7.1.72)

## Orthologs
- streptomycin 6-kinase (strB, K04343)
- streptomycin 6-kinase (aphD, strA, K12570)

## Cross-references
- RHEA: 22271
